Candidate Homo sapiens genes, from OCR of the figure and alias matching: SUCO, MAL, RPIA, CIT

Caption: A scheme for CCM including main pathways - glycolysis/gluconeogenesis, penthaphosphate pathway, citrate cycle, overflow pathway. Mutants tested in this work are indicated by following colours: blue - non suppressor mutants, red - suppressors of replication genes mutants. Metabolites abbreviations: 1,3-BGP, 1,3-biphosphoglycerate; 2PG, 2-phophoglycerate; 3PG, 3-phosphoglycerate; 6PGLN, 6-phosphoglucono-δ-lactone; 6PGNT, 6-phophogluconate; GLC, glucose; G6P, glucose-6-phosphate; F6P, fructose-6-phosphate; FUM, fumarate; MAL, malate; OXA, oxaloacetate PBP, fructose-1,6-biphosphate; DHAP, dihydroxyacetone phosphate; GAP, glyceraldehyde 3-phosphate; PEP, phosphoenolpyruvate; PYR, pyruvate; Ru5P, ribulose-5-phosphate; R5P, ribose-5-phosphate; S7P, sedoheptulose-7-phosphate; E4P, erythrose-4-phosphate; Ac-CoA, acetyl coenzyme A; Ac-P, acetyl phosphate; Ac-AMP, acetyl-AMP; CIT, citrate; ICT, isocitrate; GOX, glyoxylate; α-KG, α-ketoglutarate; SUC-CoA, succinyl-coenzyme A; SUC, succinate; Xu5P, xylulose-5-phosphate.
Paper: Genetic response to metabolic fluctuations: correlation between central carbon metabolism and DNA replication in Escherichia coli. Monika Maciąg, et al. Microb Cell Fact. 2011;10:19-19. PMC3080795, F2
Pathway figure: Scheme for CCM including main pathways - glycolysis/gluconeogenesis, penthaphosphate pathway, citrate cycle, overflow pathway
